Reaction: [L-4-(L-arginin-2-N-yl)aspartate](n+1) (MNXM1088867) + ADP (MNXM40333) + phosphate (MNXM9) = [L-4-(L-arginin-2-N-yl)aspartate](n)-L-aspartate (MNXM1088868) + ATP (MNXM3) + L-arginine (MNXM739527)
Not balanced or not checked.

The same reaction in each source database:
- Rhea: [L-4-(L-arginin-2-N-yl)aspartate](n)-L-aspartate + L-arginine + ATP = [L-4-(L-arginin-2-N-yl)aspartate](n+1) + ADP + phosphate + H(+)

Names: cyanophycin synthase (L-arginine-adding)
EC numbers: 6.3.2.30 (cyanophycin synthase (L-arginine-adding))
Source identifiers: Rhea 23888
MetaNetX MNXR166305
